2,4,2',4'-tetrachlorobiphenyl
Homo sapiens, Comparative Toxicogenomics Database, MeSH C035976

2,4,2',4'-tetrachlorobiphenyl results in increased phosphorylation of protein:
- MAPK1, MAPK3, MDM2 (PMID 19751709)

2,4,2',4'-tetrachlorobiphenyl results in increased secretion of protein:
- MPO (PMID 15673847)

2,4,2',4'-tetrachlorobiphenyl results in increased activity of protein:
- NR1I2 (PMID 25680588)

2,4,2',4'-tetrachlorobiphenyl results in increased expression of mRNA:
- PTGS2 (PMID 15673847)

Interactions in context:
- [aroclor 1260 co-treated with Chlorodiphenyl (54% Chlorine) co-treated with 2,4,4'-trichlorobiphenyl co-treated with 2,4,2',4'-tetrachlorobiphenyl co-treated with 3,4,5,3',4'-pentachlorobiphenyl co-treated with 3,4,3',4'-tetrachlorobiphenyl] inhibits the reaction [Dihydrotestosterone results in increased expression of AR mRNA] (PMID 21295777)
- 2,4,2',4'-tetrachlorobiphenyl inhibits the reaction [Acetylcholine results in increased activity of [CHRNA4 protein binds to CHRNB2 protein]] (PMID 20861069)
- [3,5-dibromo-2-(2,4-dibromophenoxy)phenol co-treated with 2,4,2',4'-tetrachlorobiphenyl] inhibits the reaction [Acetylcholine results in increased activity of [CHRNA4 protein binds to CHRNB2 protein]] (PMID 20861069)
- 2,4,2',4'-tetrachlorobiphenyl binds to and results in increased activity of [GABRA1 protein binds to GABRB2 protein binds to GABRG2 protein] (PMID 20819908)
- [2,4,2',4'-tetrachlorobiphenyl co-treated with gamma-Aminobutyric Acid] binds to and results in increased activity of [GABRA1 protein binds to GABRB2 protein binds to GABRG2 protein] (PMID 20819908)
- 2,4,2',4'-tetrachlorobiphenyl promotes the reaction [3,5-dibromo-2-(2,4-dibromophenoxy)phenol results in increased activity of [GABRA1 protein binds to GABRB2 protein binds to GABRG2 protein]] (PMID 20861069)
- 2,4,2',4'-tetrachlorobiphenyl promotes the reaction [gamma-Aminobutyric Acid results in increased activity of [GABRA1 protein binds to GABRB2 protein binds to GABRG2 protein]] (PMID 20861069)
- 2,4,2',4'-tetrachlorobiphenyl results in increased activity of [GABRA1 protein binds to GABRB2 protein binds to GABRG2 protein] (PMID 20861069)
- 2,4,4'-trichlorobiphenyl inhibits the reaction [2,4,2',4'-tetrachlorobiphenyl binds to and results in increased activity of [GABRA1 protein binds to GABRB2 protein binds to GABRG2 protein]] (PMID 20819908)
- 2,4,5,2',4',5'-hexachlorobiphenyl inhibits the reaction [2,4,2',4'-tetrachlorobiphenyl binds to and results in increased activity of [GABRA1 protein binds to GABRB2 protein binds to GABRG2 protein]] (PMID 20819908)
- [3,5-dibromo-2-(2,4-dibromophenoxy)phenol co-treated with 2,4,2',4'-tetrachlorobiphenyl] promotes the reaction [gamma-Aminobutyric Acid results in increased activity of [GABRA1 protein binds to GABRB2 protein binds to GABRG2 protein]] (PMID 20861069)
- 3,5-dibromo-2-(2,4-dibromophenoxy)phenol promotes the reaction [2,4,2',4'-tetrachlorobiphenyl results in increased activity of [GABRA1 protein binds to GABRB2 protein binds to GABRG2 protein]] (PMID 20861069)
- PCB 180 inhibits the reaction [2,4,2',4'-tetrachlorobiphenyl binds to and results in increased activity of [GABRA1 protein binds to GABRB2 protein binds to GABRG2 protein]] (PMID 20819908)
- 2,4,2',4'-tetrachlorobiphenyl inhibits the reaction [Budesonide results in increased activity of NR3C1 protein] (PMID 21782008)
- 2,4,2',4'-tetrachlorobiphenyl results in increased expression of and results in increased activity of PTGS2 protein (PMID 15673847)
